Organism: Staphylococcus aureus (strain MW2)

Sub-pathway: (4-hydroxyphenyl)pyruvate from prephenate (NAD(+) route)
Step 1 of 1: Prephenate dehydrogenase, gene tyrA (MW1252), UniProt Q8NWU6, EC 1.3.1.12
  prephenate + NAD(+) = 3-(4-hydroxyphenyl)pyruvate + CO2 + NADH [RHEA:13869]

Pathway: L-tyrosine biosynthesis (amino-acid biosynthesis) in Staphylococcus aureus (strain MW2).
